Pathway: L-isoleucine biosynthesis
Organism: Burkholderia mallei (strain ATCC 23344)

Class: Amino-acid biosynthesis

Sub-pathway: L-isoleucine from 2-oxobutanoate
Step 2 of 4: Ketol-acid reductoisomerase (NADP(+)), gene ilvC (BMA1846), UniProt Q62IM0, EC 1.1.1.86
  (2R)-2,3-dihydroxy-3-methylbutanoate + NADP(+) = (2S)-2-acetolactate + NADPH + H(+) [RHEA:22068]
  (2R,3R)-2,3-dihydroxy-3-methylpentanoate + NADP(+) = (S)-2-ethyl-2-hydroxy-3-oxobutanoate + NADPH + H(+) [RHEA:13493]
  Cofactors: Mg(2+)
  Function: Involved in the biosynthesis of branched-chain amino acids (BCAA). Catalyzes an alkyl-migration followed by a ketol-acid reduction of (S)-2-acetolactate (S2AL) to yield (R)-2,3-dihydroxy-isovalerate. In the isomerase reaction, S2AL is rearranged via a Mg-dependent methyl migration to produce 3-hydroxy-3-methyl-2-ketobutyrate (HMKB). In the reductase reaction, this 2-ketoacid undergoes a metal-dependent reduction by NADPH to yield (R)-2,3-dihydroxy-isovalerate.
  Evidence for the pathway: by sequence model
Step 3 of 4: Dihydroxy-acid dehydratase, gene ilvD (BMA0677), UniProt Q62LG7, EC 4.2.1.9
  (2R)-2,3-dihydroxy-3-methylbutanoate => 3-methyl-2-oxobutanoate + H2O [RHEA:24809]
  (2R,3R)-2,3-dihydroxy-3-methylpentanoate => (S)-3-methyl-2-oxopentanoate + H2O [RHEA:27694]
  Cofactors: [2Fe-2S] cluster, Mg(2+)
  Function: Functions in the biosynthesis of branched-chain amino acids. Catalyzes the dehydration of (2R,3R)-2,3-dihydroxy-3-methylpentanoate (2,3-dihydroxy-3-methylvalerate) into 2-oxo-3-methylpentanoate (2-oxo-3-methylvalerate) and of (2R)-2,3-dihydroxy-3-methylbutanoate (2,3-dihydroxyisovalerate) into 2-oxo-3-methylbutanoate (2-oxoisovalerate), the penultimate precursor to L-isoleucine and L-valine, respectively.
  Evidence for the pathway: by sequence model
